Automatic matches of the figure's words to Homo sapiens gene names (unchecked): MIR466, FOXD1-AS1, PIK3CA, PI3, MTOR, EIF4E, FOXD1

Caption: Graphical abstract illustrates the function and regulatory mechanism of FOXD1‐AS1 in AGS.
Paper: FOXD1‐AS1 regulates FOXD1 translation and promotes gastric cancer progression and chemoresistance by activating the PI3K/AKT/mTOR pathway. Qiong Wu, et al. Mol Oncol. 2021 Jan;15(1):299-316. PMC7782086, F8
Pathway figure: Graphical abstract illustrates the function and regulatory mechanism of FOXD1‐AS1 in AGS
